Organism: Mus musculus
Assembly: Heterodimer

Components:
Sae1 (SUMO-activating enzyme subunit 1, UniProt Q9R1T2), 1 copy
Uba2 (SUMO-activating enzyme subunit 2, UniProt Q9Z1F9), 1 copy

EC: 6.3.2
Evidence: biological system reconstruction evidence based on orthology evidence used in manual assertion (ECO:0005544)
References: PMID 19352404

Complex: SUMO activating enzyme complex, SAE1-UBA2
Complex Portal accession: CPX-3041
Also called: SUMO E1 activating enzyme complex; SAE1-SAE2 complex

An E1 ligase for SUMO1 (P63166-pro_0000035941), SUMO2 (P61957-pro_0000035951) and SUMO3 (Q9Z172-pro_0000035959). It mediates ATP-dependent activation of SUMO proteins followed by formation of a thioester bond between a SUMO protein and a conserved active site cysteine residue on UBA2/SAE2. SUMOylation of UBA2 on three Lys residues on the bipartite nuclear localization sequence (NLS) and two Lys residues outside of but adjacent to the NLS catalyzed by Ubc9 is required for nuclear retention of the complex.

Gene Ontology: SUMO activating enzyme complex (GO:0031510); ATP binding (GO:0005524); SUMO activating enzyme activity (GO:0019948); SUMO binding (GO:0032183)